15-hydroperoxy-5,8,11,13-eicosatetraenoic acid
Ovis aries, Comparative Toxicogenomics Database, MeSH C025086

Interactions in context:
- GSTA1 protein affects the metabolism of 15-hydroperoxy-5,8,11,13-eicosatetraenoic acid (PMID 11716762)
